Ligand: methimepip
Type: synthetic organic

Targets:
- H3 receptor [HRH3] (agonist, full agonist, selective; pKi 9.0; human; PMID 15771452)
- H4 receptor [HRH4] (agonist, full agonist; pKi 5.7; human; PMID 15771452)